EC 2.5.1.153: adenosine tuberculosinyltransferase (BRENDA)
MetaCyc pathways: 1-tuberculosinyladenosine biosynthesis

Nakano, C.; Ootsuka, T.; Takayama, K.; Mitsui, T.; Sato, T.; Hoshino, T. Characterization of the Rv3378c gene product, a new diterpene synthase for producing tuberculosinol and (13R,S)-isotuberculosinol (nosyberkol), from the Mycobacterium tuberculosis H37Rv genome (2011), Biosci. Biotechnol. Biochem., 75, 75-81.
Organisms: Mycobacterium tuberculosis, Mycobacterium tuberculosis H37Rv
Substrates and products: 2 tuberculosinyl diphosphate + 2 H2O -> (13R)-isotuberculosinol + (13S)-isotuberculosinol + 2 diphosphate (product: isotuberculosinol is also named nosyberkol, the product ratio of (13R)-isotuberculosinol and (13S)-isotuberculosinol is 1:3) [Mycobacterium tuberculosis, Mycobacterium tuberculosis H37Rv]; no activity with geranyl diphosphate, farnesyl diphosphate or geranylgeranyl diphosphate [Mycobacterium tuberculosis, Mycobacterium tuberculosis H37Rv]; tuberculosinyl diphosphate + H2O -> tuberculosinol + diphosphate [Mycobacterium tuberculosis, Mycobacterium tuberculosis H37Rv]
Metals and ions: Mg2+ (essential for activity, maximum activity at 1 mM Mg2+) [Mycobacterium tuberculosis]
Inhibitors (-): Cu2+ (17% activity at 1 mM) [Mycobacterium tuberculosis]; Fe2+ (20% activity at 1 mM) [Mycobacterium tuberculosis]; Mn2+ (13% activity at 1 mM) [Mycobacterium tuberculosis]; Ni2+ (35% activity at 1 mM) [Mycobacterium tuberculosis]; Zn2+ (10% activity at 1 mM) [Mycobacterium tuberculosis]
KM: 0.0254 mM for tuberculosinyl diphosphate (mutant enzyme D82N, at pH 7.0, 45°C) [Mycobacterium tuberculosis]; 0.0271 mM for tuberculosinyl diphosphate (wild type enzyme, at pH 7.0, 45°C) [Mycobacterium tuberculosis]; 0.0273 mM for tuberculosinyl diphosphate (mutant enzyme D85N, at pH 7.0, 45°C) [Mycobacterium tuberculosis]; 0.0396 mM for tuberculosinyl diphosphate (mutant enzyme D81N, at pH 7.0, 45°C) [Mycobacterium tuberculosis]
kcat: 0.0000998 s-1 for tuberculosinyl diphosphate (mutant enzyme D82N, at pH 7.0, 45°C) [Mycobacterium tuberculosis]; 0.00018 s-1 for tuberculosinyl diphosphate (mutant enzyme D81N, at pH 7.0, 45°C) [Mycobacterium tuberculosis]; 0.000192 s-1 for tuberculosinyl diphosphate (mutant enzyme D85N, at pH 7.0, 45°C) [Mycobacterium tuberculosis]; 0.000517 s-1 for tuberculosinyl diphosphate (wild type enzyme, at pH 7.0, 45°C) [Mycobacterium tuberculosis]
kcat/KM: 0.00398 mM-1 s-1 for tuberculosinyl diphosphate (mutant enzyme D82N, at pH 7.0, 45°C) [Mycobacterium tuberculosis]; 0.0045 mM-1 s-1 for tuberculosinyl diphosphate (mutant enzyme D81N, at pH 7.0, 45°C) [Mycobacterium tuberculosis]; 0.007 mM-1 s-1 for tuberculosinyl diphosphate (mutant enzyme D85N, at pH 7.0, 45°C) [Mycobacterium tuberculosis]; 0.0191 mM-1 s-1 for tuberculosinyl diphosphate (wild type enzyme, at pH 7.0, 45°C) [Mycobacterium tuberculosis]
Variants: D81N (24% activity compared to the wild type enzyme) [Mycobacterium tuberculosis]; D81N/D82N (inactive) [Mycobacterium tuberculosis]; D81N/D85N (inactive) [Mycobacterium tuberculosis]; D82N (21% activity compared to the wild type enzyme) [Mycobacterium tuberculosis]; D82N/D85N (inactive) [Mycobacterium tuberculosis]; D85N (37% activity compared to the wild type enzyme) [Mycobacterium tuberculosis]
Subunits: homodimer (2 * 30000, SDS-PAGE) [Mycobacterium tuberculosis]
Molecular weight: 30000 Da (2 * 30000, SDS-PAGE) [Mycobacterium tuberculosis]; 60000 Da (gel filtration) [Mycobacterium tuberculosis]
pH optimum: 7 [Mycobacterium tuberculosis]
pH range: 5.5-9 [Mycobacterium tuberculosis]
Temperature optimum: 45 °C [Mycobacterium tuberculosis]
Temperature range: 35-45 °C (no activity at temperatures higher than 50°C) [Mycobacterium tuberculosis]
Cloning: expressed in Escherichia coli BL21(DE3) cells [Mycobacterium tuberculosis]
Purification: Ni-NTA column chromatography, amylase column chromatography, and G3000SWXL gel filtration [Mycobacterium tuberculosis]
Names used: Rv3378c protein [Mycobacterium tuberculosis]

Hoshino, T.; Nakano, C.; Ootsuka, T.; Shinohara, Y.; Hara, T. Substrate specificity of Rv3378c, an enzyme from Mycobacterium tuberculosis, and the inhibitory activity of the bicyclic diterpenoids against macrophage phagocytosis (2011), Org. Biomol. Chem., 9, 2156-2165.
Organisms: Mycobacterium tuberculosis, Mycobacterium tuberculosis H37Rv
Substrates and products: 2 tuberculosinyl diphosphate + 2 H2O -> (13R)-isotuberculosinol + (13S)-isotuberculosinol + 2 diphosphate (product: the product ratio of (13R)-isotuberculosinol and (13S)-isotuberculosinol is 1:3) [Mycobacterium tuberculosis, Mycobacterium tuberculosis H37Rv]; copalyl diphosphate + H2O -> (+)-copalol + manool + 13-epi-manool + diphosphate (product: 40% (+)-copalol, 12% manool and 15% 13-epi-manool) [Mycobacterium tuberculosis, Mycobacterium tuberculosis H37Rv]; ent-copalyl diphosphate + H2O -> (-)-ent copalol + ent-13-epi-manool + ent-manool + diphosphate (product: 22% (-)-ent copalol, 8% ent-13-epi-mancol, and 42% ent-manool) [Mycobacterium tuberculosis, Mycobacterium tuberculosis H37Rv]; no activity with terpentedienyl diphosphate, geranylgeranyl diphosphate, farnesyl diphosphate, and geranyl diphosphate [Mycobacterium tuberculosis, Mycobacterium tuberculosis H37Rv]; syn-copalyl diphosphate + H2O -> syn-copalol + (13R)-vitexifolin + (13S)-vitexifolin + diphosphate (product: 16% syn-copalol, 3% (13R)-vitrxifolin and 59% (13S)-vitexifolin) [Mycobacterium tuberculosis, Mycobacterium tuberculosis H37Rv]; tuberculosinyl diphosphate + H2O -> tuberculosinol + diphosphate [Mycobacterium tuberculosis]
Metals and ions: Mg2+ (essential for the enzymatic activities) [Mycobacterium tuberculosis]
pH optimum: 7 [Mycobacterium tuberculosis]
pH range: 5.5-9 [Mycobacterium tuberculosis]
Temperature optimum: 45 °C [Mycobacterium tuberculosis]
Cloning: expressed in Escherichia coli BL21(DE3) cells [Mycobacterium tuberculosis]
Names used: Rv3378c protein [Mycobacterium tuberculosis]

Chan, H.C.; Feng, X.; Ko, T.P.; Huang, C.H.; Hu, Y.; Zheng, Y.; Bogue, S.; Nakano, C.; Hoshino, T.; Zhang, L.; Lv, P.; Liu, W.; Crick, D.C.; Liang, P.H.; Wang, A.H.; Oldfield, E.; Guo, R.T. Structure and inhibition of tuberculosinol synthase and decaprenyl diphosphate synthase from Mycobacterium tuberculosis (2014), J. Am. Chem. Soc., 136, 2892-2896.
Organisms: Mycobacterium tuberculosis, Mycobacterium tuberculosis ATCC 25618
Protein: Rv3378c (P9WJ61) (bifunctional tuberculosinol/iso-tuberculosinol synthase, ECs 3.1.7.8 and 3.1.7.9) [Mycobacterium tuberculosis, Mycobacterium tuberculosis ATCC 25618]
Substrates and products: tuberculosinyl diphosphate + H2O -> tuberculosinol + diphosphate (product: reaction of EC 3.1.7.8. Wild-type synthesizes 41% (13S)-isotuberculosinol and 59% tuberculosinol) [Mycobacterium tuberculosis, Mycobacterium tuberculosis ATCC 25618]; tuberculosinyl diphosphate + H2O -> tuberculosinol + diphosphate (wild-type synthesizes 41% (13S)-isotuberculosinol and 59% tuberculosinol) [Mycobacterium tuberculosis, Mycobacterium tuberculosis ATCC 25618]; tuberculosinyl diphosphate + H2O -> (13S)-isotuberculosinol + diphosphate (product: wild-type synthesizes 41% (13S)-isotuberculosinol and 59% tuberculosinol) [Mycobacterium tuberculosis, Mycobacterium tuberculosis ATCC 25618]; tuberculosinyl diphosphate + H2O -> (13S)-isotuberculosinol + diphosphate (product: reaction of EC 3.1.7.9. Wild-type synthesizes 41% (13S)-isotuberculosinol and 59% tuberculosinol) [Mycobacterium tuberculosis, Mycobacterium tuberculosis ATCC 25618]
Variants: D34A (compared to wild-type, mutant produces about 1% (13S)-isotuberculosinol and 60% tuberculosinol) [Mycobacterium tuberculosis]; R38A (compared to wild-type, mutant produces about 5% (13S)-isotuberculosinol and 140% tuberculosinol) [Mycobacterium tuberculosis]; Y51F (production of both (13S)-isotuberculosinol and tuberculosinol is reduced) [Mycobacterium tuberculosis]; Y51F/Y90F (no enzymic activity) [Mycobacterium tuberculosis]; Y90F (compared to wild-type, mutant produces about 1% (13S)-isotuberculosinol and 49% tuberculosinol) [Mycobacterium tuberculosis]
Crystal structure: native enzyme and complexes with inhibitor BPH-629, and mutants Y51F with TPP, mutant Y51F/Y90F with TPP, to 1.8-2.7 A resolution [Mycobacterium tuberculosis]
Names used: Rv3378c [Mycobacterium tuberculosis]

Young, D.; Layre, E.; Pan, S.; Tapley, A.; Adamson, J.; Seshadri, C.; Wu, Z.; Buter, J.; Minnaard, A.; Coscolla, M.; Gagneux, S.; Copin, R.; Ernst, J.; Bishai, W.; Snider, B.; Moody, D. In vivo biosynthesis of terpene nucleosides provides unique chemical markers of mycobacterium tuberculosis infection (2015), Chem. Biol., 22, 516-526 .
Organisms: Mycobacterium tuberculosis, Mycobacterium tuberculosis ATCC 25618
Protein: Rv3378c (P9WJ61) [Mycobacterium tuberculosis, Mycobacterium tuberculosis ATCC 25618]
Natural substrates and products: tuberculosinyl diphosphate + adenosine -> 1-tuberculosinyladenosine + diphosphate [Mycobacterium tuberculosis, Mycobacterium tuberculosis ATCC 25618]
Names used: Rv3378c [Mycobacterium tuberculosis]

Ghanem, M.; Dubé, J.; Wang, J.; McIntosh, F.; Houle, D.; Domenech, P.; Reed, M.; Raman, S.; Buter, J.; Minnaard, A.; Branch Moody, D.; Behra, M. Heterologous production of 1-tuberculosinyladenosine in Mycobacterium kansasii models pathoevolution towards the transcellular lifestyle of mycobacterium tuberculosis (2020), mBio, 11, 1-15 .
Organisms: Mycobacterium tuberculosis, Mycobacterium tuberculosis ATCC 25618
Protein: Rv3378c (P9WJ61) [Mycobacterium tuberculosis, Mycobacterium tuberculosis ATCC 25618]
Natural substrates and products: tuberculosinyl diphosphate + adenosine -> 1-tuberculosinyladenosine + diphosphate [Mycobacterium tuberculosis, Mycobacterium tuberculosis ATCC 25618]
Cloning: expression in Mycobacterium kansasii [Mycobacterium tuberculosis]
Names used: Rv3378c [Mycobacterium tuberculosis]

Layre, E.; Lee, H.J.; Young, D.C.; Martinot, A.J.; Buter, J.; Minnaard, A.J.; Annand, J.W.; Fortune, S.M.; Snider, B.B.; Matsunaga, I.; Rubin, E.J.; Alber, T.; Moody, D.B. Molecular profiling of Mycobacterium tuberculosis identifies tuberculosinyl nucleoside products of the virulence-associated enzyme Rv3378c (2014), Proc. Natl. Acad. Sci. USA, 111, 2978-2983 .
Organisms: Mycobacterium tuberculosis, Mycobacterium tuberculosis ATCC 25618
Protein: Rv3378c (P9WJ61) [Mycobacterium tuberculosis, Mycobacterium tuberculosis ATCC 25618]
Natural substrates and products: tuberculosinyl diphosphate + adenosine -> 1-tuberculosinyladenosine + diphosphate (the enzyme produces 1-tuberculosinyladenosine, an abundant amphiphile that is exported outside Mycobacterium tuberculosis) [Mycobacterium tuberculosis, Mycobacterium tuberculosis ATCC 25618]
Substrates and products: tuberculosinyl diphosphate + adenosine -> 1-tuberculosinyladenosine + diphosphate [Mycobacterium tuberculosis, Mycobacterium tuberculosis ATCC 25618]
Function: evolution (adenosine tuberculosinyltransferase is known only in Mycobacterium tuberculosis. This intersection of nucleoside andterpene pathways likely arose late in the evolution of the Mycobacterium tuberculosis complex) [Mycobacterium tuberculosis]; physiological function (the extracellular export of the amphipathic molecule 1-tuberculosinyladenosine likely accounts for the known virulence-promoting effects of the Rv3378c enzyme) [Mycobacterium tuberculosis]
Subunits: homodimer [Mycobacterium tuberculosis]
Crystal structure: vapor diffusion, and 2.2 A resolution, crystal structure reveals a cis-prenyl transferase fold with hydrophobic residues for isoprenoid binding and a second binding pocket suitable for the nucleoside substrate [Mycobacterium tuberculosis]
Application: diagnostics (the Mycobacterium tuberculosis-specific lipid 1-tuberculosinyladenosine is a target for diagnosing tuberculosis disease) [Mycobacterium tuberculosis]
Names used: Rv3378c [Mycobacterium tuberculosis]